MNXR176610: kanamycin B carbamoyltransferase

Reaction: carbamoyl phosphate (MNXM138) + kanamycin B (MNXM4629) = 5 H(+) (MNXM1) + Nebramycin IV (MNXM64296) + phosphate (MNXM9)
Mass and charge balanced.
EC numbers: 2.1.3.-

The same reaction in each source database:
- ModelSEED rxn23436 (kanamycin B carbamoyltransferase; RXN-13167.c): Carbamoylphosphate + Bekanamycin = Phosphate + Nebramycin factor 4
